Organisms with evidence: Homo sapiens
Source: MetaCyc
The source copy stores no step order; order and directions below are inferred from shared metabolites.

Reaction steps:
1. CDP-ribitol + a 3-O-[N-acetyl-β-D-galactosaminyl-(1→3)-N-acetyl-β-D-glucosaminyl-(1→4)-6-phospho-α-D-mannosyl)]-Ser/Thr-[protein] => CMP + a 3-O-[Rbo5P-3-βGalNAc-(1→3)-βGlucNAc-(1→4)-(P6)-O-αMan]-Ser/Thr-[protein] + H+ (EC 2.7.8.-)
   enzyme: βGalNAc-(1→3)-βGlucNAc-(1→4)-P-6-O-αMan-[protein] ribitol 5-phosphate transferase [Homo sapiens], encoded by FKTN (O75072); located in Golgi apparatus, endoplasmic reticulum, nucleus, Golgi membrane, extracellular space
2. CDP-ribitol + a 3-O-[Rbo5P-3-βGalNAc-(1→3)-βGlucNAc-(1→4)-(P6)-O-αMan]-Ser/Thr-[protein] => CMP + a 3-O-[Rib-ol-P-Rib-ol-P-3-β-D-GalNAc-(1→3)-β-D-GlcNAc-(1→4)-O-6-P-α-D-Man]-Ser/Thr-[protein] + H+ (EC 2.7.8.-)
   enzyme: Rbo5P-3-βGalNAc-(1→3)-βGlucNAc-(1→4)-P-6-O-αMan-[protein] ribitol 5-phosphate transferase [Homo sapiens], encoded by FKRP (Q9H9S5); located in plasma membrane (sensu Animalia), cytosol, Golgi apparatus, rough endoplasmic reticulum, nucleus, extracellular space, Golgi membrane
3. UDP-α-D-xylose + a 3-O-[Rib-ol-P-Rib-ol-P-3-β-D-GalNAc-(1→3)-β-D-GlcNAc-(1→4)-O-6-P-α-D-Man]-Ser/Thr-[protein] => UDP + a 3-O-[β-Xyl-(1→4)-(Rbo5P)2-3-βGalNAc-(1→3)-βGlucNAc-(1→4)-(P6)-O-αMan]-Ser/Thr-[protein] + H+ (EC 2.4.2.61)
   enzyme: α-dystroglycan β1,4-xylosyltransferase [Homo sapiens], encoded by TMEM5 (Q9Y2B1); located in Golgi apparatus, nuclear lumen, Golgi membrane, plasma membrane (sensu Animalia)
4. UDP-α-D-glucuronate + a 3-O-[β-Xyl-(1→4)-(Rbo5P)2-3-βGalNAc-(1→3)-βGlucNAc-(1→4)-(P6)-O-αMan]-Ser/Thr-[protein] => UDP + a 3-O-[β-GlcA(1→4)-β-Xyl-(1→4)-(Rbo5P)2-3-βGalNAc-(1→3)-βGlucNAc-(1→4)-(P6)-O-αMan]-Ser/Thr-[protein] + H+ (EC 2.4.1.-)
   enzyme: α-dystroglycan xyloside β-1,4-glucuronosyltransferase [Homo sapiens], encoded by B4GAT1 (O43505); located in Golgi membrane, plasma membrane (sensu Animalia), Golgi apparatus
5. UDP-α-D-xylose + a 3-O-[β-GlcA(1→4)-β-Xyl-(1→4)-(Rbo5P)2-3-βGalNAc-(1→3)-βGlucNAc-(1→4)-(P6)-O-αMan]-Ser/Thr-[protein] => UDP + a 3-O-[α-Xyl-(1→3)-β-GlcA(1→4)-β-Xyl-(1→4)-(Rbo5P)2-3-βGalNAc-(1→3)-βGlucNAc-(1→4)-(P6)-O-αMan]-Ser/Thr-[protein] + H+ (EC 2.4.2.-)
   enzyme: α-dystroglycan α1,3-xylosyltransferase [Homo sapiens], encoded by LARGE (O95461); cofactors: Mn2+; located in Golgi membrane, Golgi apparatus, cytoskeleton
   enzyme: α-dystroglycan α1,3-xylosyltransferase [Homo sapiens], encoded by LARGE2 (PP5656); cofactors: Mn2+; located in Golgi apparatus, Golgi membrane
6. UDP-α-D-glucuronate + a 3-O-[α-Xyl-(1→3)-β-GlcA(1→4)-β-Xyl-(1→4)-(Rbo5P)2-3-βGalNAc-(1→3)-βGlucNAc-(1→4)-(P6)-O-αMan]-Ser/Thr-[protein] => UDP + a 3-O-[β-GlcA-(1→3)-α-Xyl-(1→3)-β-GlcA(1→4)-β-Xyl-(1→4)-(Rbo5P)2-3-βGalNAc-(1→3)-βGlucNAc-(1→4)-(P6)-O-αMan]-Ser/Thr-[protein] + H+ (EC 2.4.1.-)
   enzyme: α-dystroglycan β1,3-glucuronosyltransferase [Homo sapiens], encoded by LARGE2 (PP5656); cofactors: Mn2+; located in Golgi apparatus, Golgi membrane
   enzyme: α-dystroglycan β1,4-glucuronosyltransferase [Homo sapiens], encoded by LARGE (O95461); cofactors: Mn2+; located in Golgi membrane, Golgi apparatus, cytoskeleton
7. glycan moiety of α-dystroglycan + UDP-α-D-xylose + UDP-α-D-glucuronate => glycan moiety of α-dystroglycan + 2 UDP + 2 H+
   enzyme: alpha-dystroglycan alpha1,3-xylosyltransferase/beta1,3-glucuronosyltransferase [Homo sapiens], encoded by LARGE (O95461); located in Golgi membrane, Golgi apparatus, cytoskeleton
   enzyme: alpha-dystroglycan alpha1,3-xylosyltransferase/beta1,3-glucuronosyltransferase [Homo sapiens], encoded by LARGE2 (PP5656); located in Golgi apparatus, Golgi membrane

Genes (6): FKTN, FKRP, TMEM5, B4GAT1, LARGE, LARGE2

This is the pathway α-dystroglycan glycosylation

Identifier: PWY-7981
Synonyms: α-dystroglycan glycosylation
Pathway class: Protein Glycosylation
Expected taxonomic range: Mammalia
